Possible Homo sapiens genes, matched automatically to the figure's text: TNF, IKBKG, CHUK, RELA, SYT1, GORASP1, WNK1, CD40, ARHGEF7, ASCC1, H3P40, TNFRSF1A, IKBKB, IKBKE, TBK1, TNFAIP3, IGKV1-27, CXCL8, VRK2

Caption: Graphical abstract: VRK2 activates the NF-κB signaling pathway by phosphorylating IKKβ, thereby promoting the progression of pancreatic cancer.
Paper: VRK2 activates TNFα/NF-κB signaling by phosphorylating IKKβ in pancreatic cancer. Jionghuang Chen, et al. Int J Biol Sci. 2022;18(3):1288-1302. PMC8771851, F8
Pathway figure: VRK2 activates TNFA/NFKB signaling by phosphorylating IKKB in pancreatic cancer
